A KEGG BRITE hierarchy (part 1 of 2)

## Carbohydrate metabolism
nt06031 Citrate cycle and pyruvate metabolism
  H01225 D-2-hydroxyglutaric aciduria
  H01096 Pyruvate kinase deficiency
  H00072 Pyruvate dehydrogenase complex deficiency
  H01997 Pyruvate dehydrogenase E1-alpha deficiency
  H01998 Pyruvate dehydrogenase E1-beta deficiency
  H01999 Pyruvate dehydrogenase E2 deficiency
  H02000 Dihydrolipoamide dehydrogenase deficiency
  H00073 Pyruvate carboxylase deficiency
  H02520 Phosphoenolpyruvate carboxykinase deficiency
  H01022 Diseases of the tricarboxylic acid cycle
  H02004 Fumarase deficiency
  H02006 Alpha-ketoglutarate dehydrogenase complex deficiency
  H02113 Infantile cerebellar-retinal degeneration
  H02562 Yoon-Bellen neurodevelopmental syndrome
  H02005 Mitochondrial complex II deficiency
nt06017 Glycogen metabolism
  H00069 Glycogen storage disease
  H01939 Glycogen storage disease type I
  H01940 Glycogen storage disease type II
  H01941 Glycogen storage disease type III
  H01942 Glycogen storage disease type IV
  H01943 Glycogen storage disease type V
  H01944 Glycogen storage disease type VI
  H01945 Glycogen storage disease type VII
  H01946 Glycogen storage disease type XI
  H01947 Fanconi-Bickel syndrome
  H01949 Glycogen storage disease type 0b
  H01950 Glycogen storage disease type 0a
  H01951 Glycogen storage disease type X
  H01952 Glycogen storage disease type XII
  H01953 Glycogen storage disease type XIII
  H01955 Glycogen storage disease type XV
nt06023 Galactose degradation
  H00070 Galactosemia
  H02008 Galactose-1P uridylyltransferase deficiency
  H02009 Galactokinase deficiency
  H02010 Galactose epimerase deficiency

## Lipid/glycolipid metabolism
nt06020 beta-Oxidation in mitochondria
  H01589 Systemic primary carnitine deficiency
  H01981 Carnitine palmitoyltransferase I deficiency
  H01982 Carnitine palmitoyltransferase II deficiency
  H01983 Carnitine-acylcarnitine translocase deficiency
  H00392 Very long-chain acyl-CoA dehydrogenase deficiency
  H00488 MCAD deficiency
  H00489 LCHAD deficiency
  H00525 Disorders of mitochondrial fatty-acid oxidation
  H01352 Mitochondrial trifunctional protein deficiency
  H01364 3-Hydroxyacyl-CoA dehydrogenase deficiency
  H01980 SCAD deficiency
nt06021 beta-Oxidation in peroxisome
  H02099 Alpha-methylacyl-CoA racemase deficiency
  H00407 Peroxisomal beta-oxidation enzyme deficiency
  H00874 Leukoencephalopathy with dystonia and motor neuropathy
  H02096 Peroxisomal acyl-CoA oxidase deficiency
  H02098 D-bifunctional protein deficiency
nt06034 Cholesterol biosynthesis
  H01143 Vitamin D-dependent rickets
  H00161 Smith-Lemli-Opitz syndrome
  H00206 Mevalonate kinase deficiency
  H00617 Desmosterolosis
  H01281 Lathosterolosis
  H03060 Squalene synthase deficiency
  H01810 Congenital myopathy
  H01933 Porokeratosis
  H02132 Microcephaly syndrome
  H00447 HEM skeletal dysplasia
  H00496 Congenital hemidysplasia with ichthyosiform nevus and limb defects (CHILD)
  H01194 X-linked chondrodysplasia punctata
  H02303 Alopecia-mental retardation syndrome
  H01917 CK syndrome
  H02248 MEND syndrome
nt06019 Steroid hormone biosynthesis
  H00216 Congenital adrenal hyperplasia
  H01111 Cortisone reductase deficiency
  H00259 Apparent mineralocorticoid excess syndrome
  H00258 Aldosterone synthase deficiency
  H02314 Adrenal insufficiency, congenital, with 46XY sex reversal, partial or complete
  H01163 Corticosteroid-binding globulin (CBG) deficiency
  H00794 Aromatase excess syndrome
  H02020 Aromatase deficiency
  H00607 46,XY gonadal dysgenesis
  H00608 46,XY disorder of sex development due to testosterone secretion defect
nt06022 Bile acid biosynthesis
  H00151 Cerebrotendinous xanthomatosis
  H00628 Congenital bile acid synthesis defect
nt06014 Sphingolipid degradation
  H00423 Sphingolipidosis
  H00124 GM2 gangliosidoses
  H00281 GM1 gangliosidosis
  H02016 Tay-Sachs disease
  H02017 Sandhoff disease
  H00125 Fabry disease
  H00127 Metachromatic leukodystrophy
  H00126 Gaucher disease
  H00137 Niemann-Pick disease type A/B
  H00138 Farber lipogranulomatosis
  H00135 Krabbe disease

## Nucleotide metabolism
nt06027 Purine salvage pathway
  H00194 Lesch-Nyhan syndrome
  H00195 Adenine phosphoribosyltransferase deficiency

## Amino acid metabolism
nt06033 Glycine, serine and arginine metabolism
  H01079 3-Phosphoglycerate dehydrogenase (3-PGDH) deficiency
  H01082 Phosphoserine aminotransferase deficiency
  H02116 Phosphoserine phosphatase deficiency
  H01003 Dimethylglycine dehydrogenase deficiency
  H00191 Nonketotic hyperglycinemia
  H02657 Sarcosinemia
  H00190 Hyperprolinemia
  H00189 Ornithinaemia
  H02919 Bachmann-Bupp syndrome
  H01894 Multiple mitochondrial dysfunctions syndrome
  H00849 Cerebral creatine deficiency syndrome
  H02117 Neu-Laxova syndrome
  H00597 Snyder-Robinson syndrome
  H02918 Neurodevelopmental disorder with cardiomyopathy, spasticity, and brain abnormalities
nt06030 Methionine metabolism
  H00182 Cystathioninuria
  H00183 Homocystinuria
  H00184 Hypermethioninemia
nt06024 Valine, leucine and isoleucine degradation
  H00172 Maple syrup urine disease
  H01279 Isobutyryl-CoA dehydrogenase deficiency
  H02285 Methylmalonate semialdehyde dehydrogenase deficiency
  H01349 Methacrylic aciduria
  H00173 Isovaleric acidemia
  H00174 Methylmalonic aciduria
  H00175 Propionic acidemia
  H00181 3-Methylcrotonylglycinuria
  H00375 SBCAD deficiency
  H00754 3-Methylglutaconic aciduria
  H00925 2-Methyl-3-hydroxybutyryl-CoA dehydrogenase (MHBD) deficiency
  H00179 3-Hydroxy-3-methylglutaryl-CoA lyase deficiency
  H02000 Dihydrolipoamide dehydrogenase deficiency
nt06036 Lysine degradation
  H01583 Hydroxykynureninuria
  H00188 Hyperlysinemia
  H01242 Saccharopinuria
  H02644 Alpha-aminoadipic and alpha-ketoadipic aciduria
  H00178 Glutaric acidemia
  H01929 2,4-Dienoyl-CoA reductase deficiency
  H01247 Pyridoxine-dependent epilepsy
  H02087 Vertebral, cardiac, renal, and limb defects syndrome
nt06010 Urea cycle
  H00187 Ornithine transcarbamylase deficiency
  H01398 Primary hyperammonemia (Urea cycle disorders)
  H01028 Argininosuccinic aciduria
  H00164 Carbamoyl phosphate synthetase I deficiency
  H00186 Hyperargininemia
  H00185 Citrullinemia
  H01032 N-acetylglutamate synthase deficiency
nt06037 Histidine metabolism
  H01262 Formiminotransferase deficiency
  H00171 Histidinemia
  H01233 Urocanase deficiency
  H00862 Tourette syndrome
nt06016 Phenylalanine and tyrosine metabolism
  H00167 Phenylketonuria
  H00163 Alkaptonuria
  H00165 Tyrosinemia
nt06028 Dopamine and serotonin metabolism
  H01005 Dopamine beta-hydroxylase deficiency
  H01161 Aromatic L-amino acid decarboxylase deficiency
  H02597 Sepiapterin reductase deficiency
  H00548 Brunner syndrome
  H01895 Attention deficit hyperactivity disorder (ADHD)
  H01646 Major depressive disorder
  H00057 Parkinson disease
  H02557 Dopa-responsive dystonia
  H02676 Infantile-onset parkinsonism-dystonia
  H00168 Oculocutaneous albinism
nt06026 Glutathione biosynthesis
  H00668 Anemia due to disorders of glutathione metabolism
  H02313 5-Oxoprolinase deficiency
  H02312 Glutathione synthetase deficiency
  H01375 Glucose 6-phosphate dehydrogenase deficiency
  H01825 Spondylometaphyseal dysplasia, Sedaghatian type

## Glycan/glycoprotein metabolism
nt06015 N-Glycan biosynthesis
  H00118 Congenital disorders of glycosylation type I
  H00119 Congenital disorders of glycosylation type II
nt06013 O-Glycan biosynthesis
  H01959 Muscular dystrophy-dystroglycanopathy type C
  H00120 Muscular dystrophy-dystroglycanopathy type A
  H01960 Muscular dystrophy-dystroglycanopathy type B
  H02307 Muscular dystrophy-dystroglycanopathy
nt06029 Glycosaminoglycan biosynthesis
  H02491 Immunoskeletal dysplasia with neurodevelopmental abnormalities
  H00255 Hypogonadotropic hypogonadism
  H00768 Autosomal recessive intellectual developmental disorder
  H00762 Spondyloepiphyseal dysplasia with congenital joint dislocations
  H00122 Multiple exostoses
  H01494 SEMD with joint laxity type
  H00494 Desbuquois syndrome
  H01498 Multiple joint dislocations, short stature, craniofacial dysmorphism, and congenital heart defects
  H01496 Spondyloocular syndrome
  H02551 Skeletal dysplasia with joint laxity and advanced bone age
  H01497 Temtamy preaxial brachydactyly syndrome
  H02239 Ehlers-Danlos syndrome, spondylodysplastic type
  H02246 Ehlers-Danlos syndrome musculocontractural type
nt06012 Glycosaminoglycan degradation
  H00421 Mucopolysaccharidosis
  H00128 Mucopolysaccharidosis type I
  H00129 Mucopolysaccharidosis type II
  H00123 Mucopolysaccharidosis type IV
  H00131 Mucopolysaccharidosis type VI
  H00130 Mucopolysaccharidosis type III
  H00132 Mucopolysaccharidosis type VII
  H00133 Mucopolysaccharidosis type IX
nt06018 GPI-anchor biosynthesis
  H01486 Multiple congenital anomalies-hypotonia-seizures syndrome
  H01487 CHIME syndrome
  H01127 PIGM-congenital disorder of glycosylation
  H01489 Inherited glycosylphosphatidylinositol deficiencies
  H01485 Autosomal recessive mental retardation-42
  H01488 Hyperphosphatasia with mental retardation syndrome
nt06035 Blood group carbohydrate antigen biosynthesis
  H00119 Congenital disorders of glycosylation type II

## Cofactor/vitamin metabolism
nt06032 Lipoic acid metabolism
  H02000 Dihydrolipoamide dehydrogenase deficiency
  H02438 Hyperglycinemia, lactic acidosis, and seizures
  H02518 Neonatal severe encephalopathy with lactic acidosis and brain abnormalities
  H02643 Lipoyltransferase 1 deficiency
nt06038 Folate metabolism
  H01197 Dihydrofolate reductase deficiency
  H01262 Formiminotransferase deficiency
  H01003 Dimethylglycine dehydrogenase deficiency
  H02657 Sarcosinemia
  H00262 Neural tube defects, folate-sensitive
nt06025 Molybdenum cofactor biosynthesis
  H02311 Molybdenum cofactor deficiency
  H00192 Xanthinuria
nt06011 Heme biosynthesis
  H01763 Porphyria
nt06538 Cobalamin transport and metabolism
  H01277 Vitamin B12 deficiency anaemia
  H01190 Transcobalamin II deficiency
  H00183 Homocystinuria
  H00174 Methylmalonic aciduria
  H02221 Methylmalonic aciduria and homocystinuria
  H02222 Methylmalonic acidemia and hyperhomocysteinemia, cblX type
  H00063 Spinocerebellar ataxia (SCA)
  H00604 Deafness, autosomal dominant
  H00262 Neural tube defects, folate-sensitive

## Replication, repair and transcription
nt06509 DNA replication
  H02569 Pulmonary fibrosis and/or bone marrow failure, telomere-related
  H02525 Disorders of innate immunity
  H00093 Combined immunodeficiency
  H00094 Immunodeficiency associated with DNA repair defects
  H02014 Ataxia-telangiectasia-like syndrome
  H02031 Inclusion body myopathy with Paget disease of bone and frontotemporal dementia
  H00290 Aicardi-Goutieres syndrome
  H02484 X-linked reticulate pigmentary disorder with systemic manifestations
  H00658 X-linked syndromic intellectual developmental disorder
  H02342 Frontotemporal dementia and amyotrophic lateral sclerosis
  H00264 Charcot-Marie-Tooth disease
  H01118 Progressive external ophthalmoplegia
  H00604 Deafness, autosomal dominant
  H00564 Primary ciliary dyskinesia
  H02366 Cerebellar ataxia, neuropathy, and vestibular areflexia syndrome
  H02840 Morimoto-Ryu-Malicdan neuromuscular syndrome
  H00992 Seckel syndrome
  H01993 Baller-Gerold syndrome
  H01889 Meier-Gorlin syndrome
  H01734 Rothmund-Thomson syndrome
  H00965 RAPADILINO syndrome
  H02369 IMAGE-I syndrome
  H02370 FILS syndrome
  H02625 Primordial dwarfism-immunodeficiency-lipodystrophy syndrome
  H01623 MDPL syndrome
nt06510 Telomere length regulation
  H00038 Melanoma
  H02624 Tumor predisposition syndrome
  H01132 Aplastic anemia
  H00507 Dyskeratosis congenita
  H02569 Pulmonary fibrosis and/or bone marrow failure, telomere-related
  H02580 Hereditary sensory neuropathy with spastic paraplegia
  H02251 Cerebroretinal microangiopathy with calcifications and cysts
  H02843 Brain malformations and seizures by impaired function of TRiC
nt06504 Base excision repair
  H00018 Gastric cancer
  H02568 Polymerase proofreading-associated polyposis
  H00021 Renal cell carcinoma
  H01025 Familial adenomatous polyposis
  H02624 Tumor predisposition syndrome
  H00086 Immunodeficiency with hyper-IgM
  H00091 T-B+Severe combined immunodeficiency
  H00094 Immunodeficiency associated with DNA repair defects
  H00469 Mitochondrial DNA depletion syndrome
  H01390 Mitochondrial neurogastrointestinal encephalomyopathy
  H01891 Autosomal recessive spinocerebellar ataxias
  H02573 Autosomal recessive spinocerebellar ataxias with axonal neuropathy
  H00848 Ataxia with ocular apraxia
  H02572 Neurodegeneration, childhood-onset, stress-induced, with variable ataxia and seizures
  H01118 Progressive external ophthalmoplegia
  H02366 Cerebellar ataxia, neuropathy, and vestibular areflexia syndrome
  H02369 IMAGE-I syndrome
  H02370 FILS syndrome
  H01623 MDPL syndrome
nt06502 Nucleotide excision repair
  H00238 Fanconi anemia
  H02569 Pulmonary fibrosis and/or bone marrow failure, telomere-related
  H00091 T-B+Severe combined immunodeficiency
  H00403 Disorders of nucleotide excision repair
  H02014 Ataxia-telangiectasia-like syndrome
  H02571 Neurodevelopmental disorder with hypotonia and variable intellectual and behavioral abnormalities
  H00866 Trichothiodystrophy
  H02131 UV-sensitive syndrome
  H01428 Xeroderma pigmentosum
  H00076 Cockayne syndrome
  H02570 Cerebro-oculo-facio-skeletal syndrome
  H02560 White-Kernohan syndrome
nt06503 Mismatch repair
  H00020 Colorectal cancer
  H02565 Hereditary nonpolyposis colorectal cancer
  H02568 Polymerase proofreading-associated polyposis
  H00876 Mismatch repair deficiency
  H02566 Muir-Torre syndrome
  H01025 Familial adenomatous polyposis
nt06506 Double-strand break repair
  H00005 Chronic lymphocytic leukemia
  H02418 Non-Hodgkin lymphoma
  H00019 Pancreatic cancer
  H00038 Melanoma
  H00031 Breast cancer
  H02531 Familial breast-ovarian cancer
  H01132 Aplastic anemia
  H00238 Fanconi anemia
  H00507 Dyskeratosis congenita
  H02569 Pulmonary fibrosis and/or bone marrow failure, telomere-related
  H00091 T-B+Severe combined immunodeficiency
  H00092 T-B-Severe combined immunodeficiency
  H01244 T+B+Severe combined immunodeficiencies (SCIDs)
  H02554 Omenn syndrome
  H00924 Severe combined immunodeficiency with microcephaly, growth retardation, and sensitivity to ionizing radiation
  H02015 LIG4 syndrome
  H00064 Ataxia telangiectasia
  H00094 Immunodeficiency associated with DNA repair defects
  H00296 Defects in RecQ helicases
  H00962 RIDDLE syndrome
  H01344 Nijmegen breakage syndrome
  H01346 Bloom syndrome
  H02014 Ataxia-telangiectasia-like syndrome
  H00768 Autosomal recessive intellectual developmental disorder
  H01118 Progressive external ophthalmoplegia
  H01395 Autosomal recessive progressive external ophthalmoplegia
  H00604 Deafness, autosomal dominant
  H00627 Premature ovarian failure
  H01282 Spermatogenic failure
  H00599 Ovarian dysgenesis
  H02492 Microcephaly, growth restriction, and increased sister chromatid exchange
  H00992 Seckel syndrome
  H01993 Baller-Gerold syndrome
  H01889 Meier-Gorlin syndrome
  H01733 Werner syndrome
  H01734 Rothmund-Thomson syndrome
  H02576 Familial cutaneous telangiectasia and cancer syndrome
  H00965 RAPADILINO syndrome
  H02578 Short stature, microcephaly, and endocrine dysfunction
  H02639 Atelis syndrome
  H01623 MDPL syndrome
nt06508 Interstrand crosslink repair
  H00019 Pancreatic cancer
  H00031 Breast cancer
  H02531 Familial breast-ovarian cancer
  H00238 Fanconi anemia
  H02569 Pulmonary fibrosis and/or bone marrow failure, telomere-related
  H00627 Premature ovarian failure
  H02577 Karyomegalic interstitial nephritis
  H00599 Ovarian dysgenesis
  H00992 Seckel syndrome
  H01428 Xeroderma pigmentosum
  H00076 Cockayne syndrome
  H02570 Cerebro-oculo-facio-skeletal syndrome
  H02576 Familial cutaneous telangiectasia and cancer syndrome
nt06547 Spliceosome
  H01847 Thrombocytopenia-absent radius syndrome
  H02526 Disorders of adaptive immunity
  H02031 Inclusion body myopathy with Paget disease of bone and frontotemporal dementia
  H00480 X-linked intellectual developmental disorder
  H00658 X-linked syndromic intellectual developmental disorder
  H00773 Autosomal dominant intellectual developmental disorder
  H01577 Essential tremor
  H00606 Early infantile epileptic encephalopathy
  H00058 Amyotrophic lateral sclerosis (ALS)
  H00455 Spinal muscular atrophy
  H00593 Limb-girdle muscular dystrophy
  H00594 Distal myopathy
  H00527 Retinitis pigmentosa
  H00704 Oculopharyngeal muscular dystrophy
  H00604 Deafness, autosomal dominant
  H00866 Trichothiodystrophy
  H00786 Hypotrichosis
  H00897 Pontocerebellar hypoplasia
  H03033 Progressive microcephaly with simplified gyral pattern and cerebellar hypoplasia
  H02745 Neuromuscular oculoauditory syndrome
  H02422 Retinitis pigmentosa with skeletal anomalies
  H01843 Cerebrocostomandibular syndrome
  H01376 Acrofacial dysostosis
  H02299 Arthrogryposis multiplex congenita
  H02912 Achalasia-progeroid syndrome
  H01195 VACTERL/VATER association
  H01838 Mandibulofacial dysostosis with microcephaly
  H02673 Craniofacial microsomia
  H01839 Burn-McKeown syndrome
  H01930 Au-Kline syndrome
  H02253 Beaulieu-Boycott-Innes syndrome
  H02503 Richieri-Costa-Pereira syndrome
  H01800 Verheij syndrome
  H01913 Renpenning syndrome
  H02804 ReNU syndrome
  H02983 Leukodystrophy and cerebellar atrophy
  H02986 Neurodevelopmental disorder with microcephaly, cataracts, and renal abnormalities
  H02987 Neurodevelopmental disorder with cerebellar atrophy and motor dysfunction
  H02993 Developmental delay, dysmorphic facies, and brain anomalies
  H02997 Neurodevelopmental disorder with seizures and joint laxity
  H02998 Neurodevelopmental disorder with hypotonia, feeding difficulties, facial dysmorphism, and brain abnormalities
  H03017 Neurodevelopmental disorder with craniofacial dysmorphism and skeletal defects
  H03018 Neurodevelopmental disorder with dysmorphic facies and skeletal and brain abnormalities
  H03019 Neurodevelopmental disorder with hypotonia, craniofacial abnormalities, and seizures
nt06523 Epigenetic regulation by Polycomb complexes
  H01481 Myelodysplastic syndrome
  H01510 Malignant paraganglioma
  H00247 Multiple endocrine neoplasia syndrome
  H02624 Tumor predisposition syndrome
  H02222 Methylmalonic acidemia and hyperhomocysteinemia, cblX type
  H00480 X-linked intellectual developmental disorder
  H00773 Autosomal dominant intellectual developmental disorder
  H02490 Gabriele-de Vries syndrome
  H00627 Premature ovarian failure
  H00269 Primary microcephaly
  H02170 Microphthalmia, syndromic
  H02047 Bohring-Opitz syndrome
  H01751 Weaver syndrome
  H02477 Cohen-Gibson syndrome
  H02522 Imagawa-Matsumoto syndrome
  H00504 Rubinstein-Taybi syndrome
  H00907 Kleefstra syndrome
  H02382 Bainbridge-Ropers syndrome
  H02619 Hypotonia, ataxia, developmental delay, and tooth enamel defect syndrome
  H02650 Menke-Hennekam syndrome
  H02528 Hao-Fountain syndrome
  H02587 Luo-Schoch-Yamamoto syndrome
  H02611 Turnpenny-Fry syndrome
  H02617 Bryant-Li-Bhoj neurodevelopmental syndrome
  H02618 Developmental delay with variable intellectual disability and dysmorphic facies
  H02622 Shukla-Vernon syndrome
  H02623 Kury-Isidor syndrome
  H02635 Poirier-Bienvenu neurodevelopmental syndrome
  H02854 Okur-Chung neurodevelopmental syndrome
  H02855 Shashi-Pena syndrome

## Signal transduction
nt06526 MAPK signaling
  H00042 Glioma
  H00004 Chronic myeloid leukemia
  H02541 Juvenile myelomonocytic leukemia
  H00003 Acute myeloid leukemia
  H00018 Gastric cancer
  H00020 Colorectal cancer
  H00019 Pancreatic cancer
  H00048 Hepatocellular carcinoma
  H00014 Non-small cell lung cancer
  H00013 Small cell lung cancer
  H00038 Melanoma
  H00039 Basal cell carcinoma
  H00031 Breast cancer
  H00026 Endometrial cancer
  H00022 Bladder cancer
  H00032 Thyroid cancer
  H01592 Medullary thyroid cancer
  H01510 Malignant paraganglioma
  H00247 Multiple endocrine neoplasia syndrome
  H01725 Primary immunodeficiency disease
  H00255 Hypogonadotropic hypogonadism
  H01250 Hereditary gingival fibromatosis
  H02188 Watson syndrome
  H02043 Capillary malformation-arteriovenous malformation
  H00910 Hirschsprung disease
  H00471 Split-hand/foot malformation
  H02631 Melorheostosis
  H02157 Short-rib thoracic dysplasia
  H01756 Pfeiffer syndrome
  H01754 Crouzon syndrome
  H01755 Apert syndrome
  H01753 Antley-Bixler syndrome
  H01988 Jackson-Weiss syndrome
  H01989 Beare-Stevenson syndrome
  H01990 Muenke syndrome
  H01991 Saethre-Chotzen syndrome
  H00532 Parkes Weber syndrome
  H01986 Legius syndrome
  H02189 Neurofibromatosis-Noonan syndrome
  H01437 Neurofibromatosis type 1
  H01738 Noonan syndrome
  H00523 Noonan syndrome and related disorders
  H00574 Coffin-Lowry syndrome
  H01745 Cardiofaciocutaneous syndrome
  H01747 Costello syndrome
  H01984 Leopard syndrome
  H02190 CBL syndrome
  H02191 Noonan-like syndrome with loose anagen hair
nt06530 PI3K signaling
  H00003 Acute myeloid leukemia
  H00031 Breast cancer
  H00093 Combined immunodeficiency
  H01909 Hypoinsulinemic hypoglycemia with hemihypertrophy
  H00773 Autosomal dominant intellectual developmental disorder
  H00848 Ataxia with ocular apraxia
  H01807 Hereditary diffuse leukoencephalopathy with spheroids
  H00534 Cerebral cavernous malformation
  H01282 Spermatogenic failure
  H02647 Macrodactyly
  H02627 Epidermal nevus
  H02723 Macrocephaly/autism syndrome
  H01885 Megalencephaly-polymicrogyria-polydactyly-hydrocephalus syndrome
  H01912 Congenital lipomatous overgrowth, vascular malformations, and epidermal nevi
  H02119 Proteus syndrome
  H02153 Megalencephaly-capillary malformation syndrome
  H02297 CLAPO syndrome
  H01222 Cowden syndrome
  H02632 Houge-Janssens syndrome
nt06505 WNT signaling
  H00113 Salmonellosis
  H00041 Kaposi sarcoma
  H00018 Gastric cancer
  H03037 Gastric adenocarcinoma and proximal polyposis of the stomach
  H00020 Colorectal cancer
  H00048 Hepatocellular carcinoma
  H00026 Endometrial cancer
  H01025 Familial adenomatous polyposis
  H00535 Lymphatic malformation
  H01307 Nonsyndromic congenital nail disorder
  H03009 Yellow nail syndrome
  H01774 Hyperostosis corticalis generalisata
  H02609 Craniodiaphyseal dysplasia
  H01593 Osteoporosis
  H01027 Microphthalmia
  H00589 Familial exudative vitreoretinopathy
  H00625 Tooth agenesis
  H00482 Brachydactyly
  H00471 Split-hand/foot malformation
  H00636 Tetra-amelia syndrome
  H00436 Osteopetrosis
  H00486 Sclerosteosis
  H00479 Metaphyseal dysplasias
  H00485 Robinow syndrome
  H02154 Omodysplasia
  H00506 Osteogenesis imperfecta
  H00451 Osteoporosis-pseudoglioma syndrome
  H00853 Cenani-Lenz syndactyly syndrome
  H00846 Fuhrmann syndrome
  H00847 Al-Awadi/Raas-Rothschild syndrome
  H02456 Ectodermal dysplasia
  H00646 Odontoonychodermal dysplasia
  H00781 Schopf-Schulz-Passarge syndrome
  H00857 Oligodontia-colorectal cancer syndrome
  H00949 Focal dermal hypoplasia
nt06511 NOTCH signaling
  H00030 Cervical cancer
  H01910 Infantile myofibromatosis
  H02467 Neonatal inflammatory skin and bowel disease
  H00536 Cerebral autosomal dominant arteriopathy with subcortical infarcts and leucoencephalopathy
  H01757 Cerebral autosomal recessive arteriopathy with subcortical infarcts and leukoencephalopathy
  H01216 Left ventricular noncompaction
  H00786 Hypotrichosis
  H00681 Acne inversa
  H00623 Hajdu-Cheney syndrome
  H01893 Lateral meningocele syndrome
  H00549 Tetralogy of Fallot
  H00554 Aortic valve disease
  H00551 Alagille syndrome
  H00517 Spondylocostal dysostosis
  H01413 Adams-Oliver syndrome
nt06501 HH signaling
  H00039 Basal cell carcinoma
  H00267 Holoprosencephaly
  H00263 Acrocallosal syndrome
  H01835 Neuronal migration disorder
  H01027 Microphthalmia
  H00482 Brachydactyly
  H01852 Postaxial polydactyly
  H02332 Preaxial polydactyly
  H00530 Joubert syndrome and related disorders
  H00675 Acrocapitofemoral dysplasia
  H02158 Weyers acrofacial dysostosis
  H02161 Greig cephalopolysyndactyly syndrome
  H00503 Ellis-van Creveld syndrome
  H00895 Basal cell nevus syndrome
  H00502 Pallister-Hall syndrome
  H00886 Donnai-Barrow syndrome
  H01265 Hydrolethalus syndrome
  H02479 Nivelon-Nivelon-Mabille syndrome
nt06507 TGFB signaling
  H00009 Adult T-cell leukemia
  H00020 Colorectal cancer
  H00048 Hepatocellular carcinoma
  H01023 Juvenile polyposis syndrome
  H01024 Hereditary mixed polyposis syndrome
  H00211 Hemochromatosis
  H01619 Primary pulmonary hypertension
  H00801 Familial thoracic aortic aneurysm and dissection
  H00430 Fibrodysplasia ossificans progressiva
  H02452 Muscle hypertrophy
  H00625 Tooth agenesis
  H00632 Heterotaxy
  H00533 Hereditary hemorrhagic telangiectasia
  H00599 Ovarian dysgenesis
  H00482 Brachydactyly
  H00484 Multiple synostosis syndrome
  H00851 Proximal symphalangism
  H00434 Camurati-Engelmann disease
  H00900 Geleophysic dysplasia
  H02543 Acromesomelic dysplasia
  H00778 Tarsal-carpal coalition syndrome
  H00653 Marfan syndrome
  H00800 Loeys-Dietz syndrome
  H00609 Persistent Mullerian duct syndrome
  H02102 Myhre syndrome
nt06518 JAK-STAT signaling
  H00368 Cytomegalovirus infection
  H01109 Chronic mucocutaneous candidiasis
  H01605 Myelofibrosis
  H00008 Burkitt lymphoma
  H00009 Adult T-cell leukemia
  H00007 Hodgkin lymphoma
  H00041 Kaposi sarcoma
  H00054 Nasopharyngeal cancer
  H00048 Hepatocellular carcinoma
  H00236 Congenital polycythemia
  H01612 Essential thrombocythemia
  H02525 Disorders of innate immunity
  H01725 Primary immunodeficiency disease
  H00089 IFN-gamma/IL-12 axis
  H00093 Combined immunodeficiency
  H00091 T-B+Severe combined immunodeficiency
  H01968 Hyper-IgE syndrome
  H02540 Infantile-onset multisystem autoimmune disease
  H02537 Autoinflammation, immune dysregulation, and eosinophilia
  H00100 Neutropenic disorders
  H01388 Hyperprolactinemia
  H00931 Growth hormone insensitivity with immunodeficiency
  H02035 Isolated growth hormone deficiency
  H02037 Laron syndrome
  H02059 Leptin deficiency
  H02060 Leptin receptor deficiency
  H01217 Primary localized cutaneous amyloidosis
  H00935 Cold-induced sweating syndrome
  H01122 Congenital pulmonary alveolar proteinosis
  H01227 Inflammatory bowel disease (IBD)
  H00840 Pseudo-TORCH syndrome
  H00462 Stuve-Wiedemann syndrome
nt06516 TNF signaling
  H00299 Shigellosis
  H00278 Enteropathogenic Escherichia coli (EPEC) infection
  H00277 Enterohemorrhagic Escherichia coli (EHEC) infection
  H00113 Salmonellosis
  H00365 Herpes simplex virus infection
  H01563 HIV infection
  H00368 Cytomegalovirus infection
  H00008 Burkitt lymphoma
  H00009 Adult T-cell leukemia
  H00007 Hodgkin lymphoma
  H00041 Kaposi sarcoma
  H00054 Nasopharyngeal cancer
  H00048 Hepatocellular carcinoma
  H00030 Cervical cancer
  H02525 Disorders of innate immunity
  H02620 Autoinflammation with episodic fever and lymphadenopathy
  H01725 Primary immunodeficiency disease
  H00086 Immunodeficiency with hyper-IgM
  H00088 Common variable immunodeficiency
  H00093 Combined immunodeficiency
  H01969 X-linked lymphoproliferative syndrome
  H01970 Lymphoproliferative syndrome
  H02592 Familial Behcet-like autoinflammatory syndrome
  H02593 Chronic mucocutaneous ulceration
  H00912 Tumor necrosis factor receptor-associated periodic syndrome
  H01744 Polyglucosan body myopathy
  H02414 Autoinflammation, panniculitis, and dermatosis syndrome
  H01490 Multiple sclerosis
  H00437 Paget disease of bone
  H02042 Familial expansile osteolysis
  H00625 Tooth agenesis
  H00436 Osteopetrosis
  H00651 Hypohidrotic ectodermal dysplasia
  H00645 Incontinentia pigmenti
  H00540 Osteoporosis, lymphedema, anhydrotic ectodermal dysplasia with immunodeficiency (OLEDAID)
nt06528 Calcium signaling
  H00042 Glioma
  H00048 Hepatocellular carcinoma
  H00014 Non-small cell lung cancer
  H02259 Stormorken syndrome
  H00093 Combined immunodeficiency
  H01603 Primary aldosteronism
  H00144 Mucolipidosis IV
  H00768 Autosomal recessive intellectual developmental disorder
  H00773 Autosomal dominant intellectual developmental disorder
  H02865 Neurodevelopmental disorder with or without hyperkinetic movements and seizures
  H00749 Episodic ataxias
  H00063 Spinocerebellar ataxia (SCA)
  H01891 Autosomal recessive spinocerebellar ataxias
  H00808 Idiopathic generalized epilepsies
  H01514 Landau-Kleffner syndrome
  H00606 Early infantile epileptic encephalopathy
  H02150 Infantile or early childhood epileptic encephalopathy
  H00775 Hemiplegic migraine
  H00264 Charcot-Marie-Tooth disease
  H01810 Congenital myopathy
  H02258 Tubular aggregate myopathy
  H02320 Vacuolar myopathy with CASQ1 aggregates
  H00215 Periodic paralysis
  H01129 Brody myopathy
  H00481 Cone-rod dystrophy and cone dystrophy
  H00690 Aland Island eye disease
  H00787 Congenital stationary night blindness
  H00604 Deafness, autosomal dominant
  H00605 Deafness, autosomal recessive
  H00294 Dilated cardiomyopathy
  H00292 Hypertrophic cardiomyopathy
  H00293 Arrhythmogenic right ventricular cardiomyopathy
  H00720 Long QT syndrome
  H00728 Brugada syndrome
  H01019 Catecholaminergic polymorphic ventricular tachycardia
  H02636 Sinoatrial node dysfunction and deafness
  H00801 Familial thoracic aortic aneurysm and dissection
  H00715 Darier disease
  H00755 Acrokeratosis verruciformis
  H01307 Nonsyndromic congenital nail disorder
  H02281 Isolated anhidrosis with normal sweat glands
  H01869 Megacystis microcolon intestinal hypoperistalsis syndrome
  H02641 Arthrogryposis, cleft palate, craniosynostosis, and impaired intellectual development
  H02856 Neurodevelopmental disorder with hypotonia, language delay, and skeletal defects with or without seizures
  H02858 Neurodevelopmental disorder with speech impairment and with or without seizures
  H02859 Neurodevelopmental disorder with seizures and nonepileptic hyperkinetic movements
nt06522 mTOR signaling
  H00365 Herpes simplex virus infection
  H00368 Cytomegalovirus infection
  H01692 Subependymal giant cell astrocytoma
  H00030 Cervical cancer
  H01691 Renal angiomyolipoma
  H01210 Hypomagnesemia
  H02214 Familial focal epilepsy with variable foci
  H02697 Long-Olsen-Distelmaier syndrome
  H00896 Lymphangioleiomyomatosis
  H02446 Autosomal recessive macrocephaly/megalencephaly syndrome
  H01251 Focal cortical dysplasia of Taylor
  H01789 You-Hoover-Fong syndrome
  H00818 Birt-Hogg-Dube syndrome
  H00666 Peutz-Jeghers syndrome
  H00915 Tuberous sclerosis complex
  H01928 Smith-Kingsmore syndrome
  H03095 Neurodevelopmental disorder with microcephaly and movement abnormalities
  H01112 Polyhydramnios, megalencephaly, and symptomatic epilepsy
nt06542 HIF signaling
  H00021 Renal cell carcinoma
  H00236 Congenital polycythemia
  H00559 von Hippel-Lindau syndrome
nt06543 NRG-ERBB signaling
  H00019 Pancreatic cancer
  H00014 Non-small cell lung cancer
  H00058 Amyotrophic lateral sclerosis (ALS)
nt06544 Neuroactive ligand signaling
  H01235 Bleeding disorder platelet-type
  H00420 Familial partial lipodystrophy
  H00255 Hypogonadotropic hypogonadism
  H02773 Menstrual cycle-dependent periodic fever
  H02105 Prohormone convertase 1/3 deficiency
  H02106 Genetic obesity
  H02419 Glycine encephalopathy with normal serum glycine
  H02311 Molybdenum cofactor deficiency
  H00923 Congenital systemic glutamine deficiency
  H02846 Global developmental delay, progressive ataxia, and elevated glutamine
  H02847 CASGID syndrome
  H01161 Aromatic L-amino acid decarboxylase deficiency
  H00548 Brunner syndrome
  H01257 GABA-transaminase deficiency
  H00480 X-linked intellectual developmental disorder
  H00658 X-linked syndromic intellectual developmental disorder
  H00768 Autosomal recessive intellectual developmental disorder
  H00773 Autosomal dominant intellectual developmental disorder
  H02111 Autism
  H01895 Attention deficit hyperactivity disorder (ADHD)
  H02865 Neurodevelopmental disorder with or without hyperkinetic movements and seizures
  H01649 Schizophrenia
  H01646 Major depressive disorder
  H01450 Obsessive-compulsive disorder
  H01611 Alcohol dependence
  H02849 Familial natural short sleep
  H02557 Dopa-responsive dystonia
  H02676 Infantile-onset parkinsonism-dystonia
  H00749 Episodic ataxias
  H00063 Spinocerebellar ataxia (SCA)
  H01891 Autosomal recessive spinocerebellar ataxias
  H01577 Essential tremor
  H00862 Tourette syndrome
  H00808 Idiopathic generalized epilepsies
  H02889 X-linked epilepsy-2 with or without impaired intellectual development and dysmorphic features
  H01819 Early myoclonic encephalopathy
  H02215 Childhood absence epilepsy
  H02564 Generalized epilepsy with febrile seizures plus
  H00807 Nocturnal frontal lobe epilepsy
  H01514 Landau-Kleffner syndrome
  H00606 Early infantile epileptic encephalopathy
  H00783 Febrile seizures
  H00775 Hemiplegic migraine
  H00266 Hereditary spastic paraplegia
  H00856 Distal hereditary motor neuropathies
  H00264 Charcot-Marie-Tooth disease
  H00770 Congenital myasthenic syndrome
  H01031 Orthostatic intolerance
  H00787 Congenital stationary night blindness
  H00604 Deafness, autosomal dominant
  H00605 Deafness, autosomal recessive
  H02751 Orthostatic hypotension
  H02895 Lodder-Merla syndrome
  H01933 Porokeratosis
  H01256 Foveal hypoplasia
  H02796 Autonomic bladder dysfunction with impaired pupillary reflex and secondary CAKUT
  H02236 Keppen-Lubinsky syndrome
  H02129 Prune belly syndrome
  H00756 Pitt-Hopkins syndrome
  H01238 Phelan-McDermid syndrome
  H00769 Hyperekplexia
  H02859 Neurodevelopmental disorder with seizures and nonepileptic hyperkinetic movements
  H02885 Neurodevelopmental disorder with hypotonia and dysmorphic facies
  H02886 Neurodevelopmental disorder with seizures, hypotonia, and brain imaging abnormalities
  H02887 Neurodevelopmental disorder with language impairment and behavioral abnormalities
  H02888 Neurodevelopmental disorder with or without seizures and gait abnormalities
  H02890 Neurodevelopmental disorder with language delay and variable cognitive abnormalities
  H02891 Neurodevelopmental disorder with poor language and loss of hand skills
  H02892 Neurodevelopmental disorder with infantile epileptic spasms
  H02894 Neurodevelopmental disorder with impaired language and ataxia and with or without seizures

## Cellular processes
nt06546 IgSF CAM signaling
  H00342 Tuberculosis
  H01563 HIV infection
  H00842 Epidermodysplasia verruciformis
  H00361 Malaria
  H02541 Juvenile myelomonocytic leukemia
  H00017 Esophageal cancer
  H00020 Colorectal cancer
  H00039 Basal cell carcinoma
  H00032 Thyroid cancer
  H00222 Congenital fibrinogen deficiency
  H01235 Bleeding disorder platelet-type
  H00226 Glanzmann thrombasthenia
  H00233 MYH9-related disease
  H00093 Combined immunodeficiency
  H01969 X-linked lymphoproliferative syndrome
  H02036 Combined pituitary hormone deficiency
  H00624 Progressive familial intrahepatic cholestasis
  H01185 Cerebral amyloid angiopathy
  H00845 Familial amyloidosis
  H00480 X-linked intellectual developmental disorder
  H00768 Autosomal recessive intellectual developmental disorder
  H00773 Autosomal dominant intellectual developmental disorder
  H02111 Autism
  H01882 Asperger syndrome
  H02990 Neurodevelopmental disorder with central and peripheral motor dysfunction
  H00864 Trichotillomania
  H01574 Familial idiopathic basal ganglia calcification
  H00749 Episodic ataxias
  H00063 Spinocerebellar ataxia (SCA)
  H01891 Autosomal recessive spinocerebellar ataxias
  H00862 Tourette syndrome
  H02789 Familial myoclonus
  H01287 Congenital mirror movements
  H00056 Alzheimer disease
  H02980 Cognitive impairment with or without cerebellar ataxia
  H02696 Early-onset epilepsy
  H00806 Benign familial neonatal seizure
  H00606 Early infantile epileptic encephalopathy
  H02362 Benign familial infantile seizure
  H00266 Hereditary spastic paraplegia
  H02178 MASA syndrome
  H00856 Distal hereditary motor neuropathies
  H01436 Guillain-Barre syndrome
  H02357 Congenital hypomyelinating neuropathy
  H00264 Charcot-Marie-Tooth disease
  H01155 Roussy-Levy syndrome
  H01296 Hereditary neuropathy with liability to pressure palsies
  H02359 Dejerine-Sottas disease
  H02817 Peripheral neuropathy, myopathy, hoarseness, and hearing loss
  H01777 Schwartz-Jampel syndrome
  H01810 Congenital myopathy
  H00594 Distal myopathy
  H02989 Developmental delay with or without epilepsy
  H02450 Horizontal gaze palsy with progressive scoliosis
  H00776 Congenital motor nystagmus (CMN)
  H00604 Deafness, autosomal dominant
  H00605 Deafness, autosomal recessive
  H00294 Dilated cardiomyopathy
  H00292 Hypertrophic cardiomyopathy
  H00720 Long QT syndrome
  H01935 Familial hypercholanemia
  H00630 Rheumatoid arthritis
  H01657 Nephrotic syndrome
  H01037 Vesicoureteral reflux
  H01477 Congenital short bowel syndrome
  H02458 Hydrocephalus due to congenital stenosis of aqueduct of Sylvius
  H00516 Cleft lip and/or cleft palate
  H00554 Aortic valve disease
  H02043 Capillary malformation-arteriovenous malformation
  H02811 Aplasia or hypoplasia of the breasts and/or nipples
  H01921 MICPCH syndrome
  H02132 Microcephaly syndrome
  H01034 L1 syndrome
  H02155 Dyssegmental dysplasia
  H01828 Opsismodysplasia
  H02154 Omodysplasia
  H01008 C syndrome
  H00865 Lethal congenital contractural syndrome
  H02456 Ectodermal dysplasia
  H00647 Ectodermal dysplasia-syndactyly syndrome
  H01215 Simpson-Golabi-Behmel syndrome
  H01738 Noonan syndrome
  H00756 Pitt-Hopkins syndrome
  H00894 FG syndrome
  H01869 Megacystis microcolon intestinal hypoperistalsis syndrome
  H01984 Leopard syndrome
  H02074 Knobloch syndrome
  H02667 Takenouchi-Kosaki syndrome
  H02981 Neurooculorenal syndrome
  H02982 Congenital heart defects and skeletal malformations syndrome
  H02326 Keipert syndrome
  H02355 Deafness and myopia
  H02397 Neurodevelopmental disorder with movement abnormalities or hypotonia
  H02463 Syndromic intellectual developmental disorder
  H02911 Paul-Chao neurodevelopmental syndrome
  H02988 Neurodevelopmental disorder with intracranial hemorrhage, seizures, and spasticity
  H03077 Developmental delay, impaired speech, and behavioral abnormalities
  H00626 Focal segmental glomerulosclerosis
  H00099 Leukocyte adhesion deficiency

This hierarchy is Pathway-based Classification of Diseases.
KEGG BRITE hierarchy br08402
